Curated chemical-gene interactions, Comparative Toxicogenomics Database
Organism: organism not stated

Interactions in context:
- the compound binds to and results in increased activity of ADRB2 protein (PMID 9024225)

Compound: Procaterol (MeSH D017265)
